Ortholog: imidazole glycerol-phosphate synthase subunit HisF
KEGG ortholog K02500
Symbol: hisF
EC: 4.3.2.10

Reactions catalysed
N-(5'-Phospho-D-1'-ribulosylformimino)-5-amino-1-(5''-phospho-D-ribosyl)-4-imidazolecarboxamide + L-Glutamine <=> D-erythro-1-(Imidazol-4-yl)glycerol 3-phosphate + 1-(5'-Phosphoribosyl)-5-amino-4-imidazolecarboxamide + L-Glutamate (R04558)

Pathways
Histidine metabolism (map00340)
Metabolic pathways (map01100)
Biosynthesis of secondary metabolites (map01110)
Biosynthesis of amino acids (map01230)

Modules
Histidine biosynthesis, PRPP => histidine (M00026)

Functional classification
Enzymes > 4. Lyases > 4.3  Carbon-nitrogen lyases > 4.3.2  Amidine-lyases > 4.3.2.10  imidazole glycerol-phosphate synthase

Genes in model organisms
Escherichia coli K-12 MG1655: hisF
Bacillus subtilis subsp. subtilis 168: hisF
Mycobacterium tuberculosis H37Rv: hisF
Pseudomonas aeruginosa PAO1: hisF2, hisF1
Synechocystis sp. PCC 6803: hisF

Cross-references
COG: COG0107
GO: 0000107

References
Douangamath A et al. Structural evidence for ammonia tunneling across the (beta alpha)(8) barrel of the imidazole glycerol phosphate synthase bienzyme complex. Structure 10:185-93 (2002) doi:10.1016/S0969-2126(02)00702-5
